myh9b (ZFIN:ZDB-GENE-030131-998)
Organism: Danio rerio
Type: Gene Ontology causal activity model

Annotated activities:
- myh9b acts causally upstream of or within midbrain-hindbrain boundary morphogenesis [mutant phenotype: PMID 25446029]
- myh9b acts causally upstream of or within regulation of cell shape [mutant phenotype: PMID 25446029]
- myh9b acts causally upstream of or within actin filament bundle distribution [mutant phenotype: PMID 25446029]